Organism: Homo sapiens
Source: DisGeNet, disease

Members (25):
1. ALB, APP, CDK5R1, CP, CTC1, CYP2A6, IFNB1, IFNG, KCNQ2, LAMC3, MAT1A, MPO, OGG1, OTC, RNASET2, SCO1, SLC1A1, SLC6A5, STAMBP, TGFB1, TH, TREX1, TSC1, TSC2, TYMS

Category: Encephalopathies